Fatty acid esters
=================

SwissLipids class SLM:000501334.
Parent class: Fatty acyls and derivatives
Formula: CO2R2
SMILES: [*]OC([*])=O
ChEBI: CHEBI:35748
Subclasses: Fatty acid methyl esters
Lipid structures in the class: 14